TERB2
Type: protein
Organism: Homo sapiens
Identifier: Q8NHR7
Protein name: Telomere repeats-binding bouquet formation protein 2

Targets:
- TERB2 is a component of TTM complex (complex). PMID 30718482
- TERB2 up-regulates the activity of Cohesin complex (complex) by relocalization; acting in TTM complex. PMID 27025256